A glycan

Properties:
Mass: 2717.5 (Asn)
Composition: (Gal)3 (GlcNAc)5 (LFuc)1 (Man)3 (Neu5Ac)2 (Asn)1

This glycan is (Gal)3 (GlcNAc)5 (LFuc)1 (Man)3 (Neu5Ac)2 (Asn)1.
KEGG glycan G01932

Cross-references:
CCSD
GlyTouCan: G72580QS
JCGGDB: JCGG-STR013564
